Reaction: H2O + D-Fructose 6-phosphate + 2 Hexacyanoferrate(III) <-> 2 H+ + D-Erythrose 4-phosphate + Glycolate + 2 Hexacyanoferrate(II) (SABIO-RK)

Mycobacterium tuberculosis: transketolase (EC 2.2.1.1), tkt (P9WG25). Source: Structure and function of the transketolase from Mycobacterium tuberculosis and comparison with the human enzyme (PMID 22645655).
  Hexacyanoferrate(III) + D-Fructose 6-phosphate + H2O => H+ + Glycolate + D-Erythrose 4-phosphate + Hexacyanoferrate(II); cofactor Thiamine diphosphate, Mg2+; recombinant; pH 7.6, 37 °C; concentration(Thiamine diphosphate) 0.0001 M, Km(D-Fructose 6-phosphate) 0.00063 ± 9e-05 M, concentration(Mg2+) 0.002 M, concentration(D-Fructose 6-phosphate) 0 to 0.004 M, concentration(Hexacyanoferrate(III)) 0.0005 M